NOL7: innate immunity interactions
Curated in InnateDB. Organism: Homo sapiens.

- APP physically associates with NOL7 (physical association). protein array, PMID 21832049
- RNF2 (RING1B) physically associates with NOL7 (physical association). coimmunoprecipitation, epithelial cell, prostate gland, PMID 24457600